SNORA38 (Homo sapiens): relations recorded in Comparative Toxicogenomics Database

SNORA38 is affected by DDT [PMID 25014179]; Lactic Acid [PMID 30851411]; Resveratrol [PMID 23557933]; benzo[a]pyrene [PMID 27901495]; rotenone [PMID 29955902]; versicolorin A [PMID 32106047].